MNXR134282: reaction in the MetaNetX namespace

Reaction: taurine = taurocyamine
Not balanced or not checked.

The same reaction in each source database:
- ModelSEED rxn01235: Taurine = Taurocyamine
